S-adenosylmethioninamine biosynthesis in Pelotomaculum thermopropionicum (strain DSM 13744 / JCM 10971 / SI)

Class: Amine and polyamine biosynthesis

Sub-pathway: S-adenosylmethioninamine from S-adenosyl-L-methionine
Step 1 of 1: S-adenosylmethionine decarboxylase proenzyme, gene speH (PTH_1441), UniProt A5D2A7, EC 4.1.1.50
  S-adenosyl-L-methionine + H(+) = S-adenosyl 3-(methylsulfanyl)propylamine + CO2 [RHEA:15981]
  Cofactors: pyruvate
  Evidence for the pathway: by sequence model
